Activation of AhR by kynurenine, leading to the differential modulation of T cell subsets
Addressing Immune Response Dysfunction in an Integrated Approach for Testing and Assessment for Non-Genotoxic Carcinogens in Humans: A Targeted Analysis. Annamaria Colacci, et al. Int J Mol Sci. 2025 Jul;26(13). PMC12249970, F5

Activation of AhR by kynurenine, leading to the differential modulation of T cell subsets. This figure illustrates the activation of the AhR upon binding with kynurenine, a metabolite of the tryptophan pathway. Once activated, AhR promotes the differentiation and activation of various T cell subsets, particularly Th1, T regulatory (Treg), and Th17 cells. Simultaneously, the activation of AhR leads to a reduction in the activity and numbers of B cells, dendritic cells, and natural killer (NK) cells, indicating a shift towards a more immunosuppressive environment. This regulatory pathway is particularly relevant in immune tolerance, autoimmunity, and cancer, as well as in response to environmental stressors, including non-genotoxic carcinogens. On the right hand side of the Figure 5, the upward arrow indicates an increase, whilst the downward arrow indicated a reduction

Possible Homo sapiens genes, matched automatically to the figure's text: AHR, IFNG, CYP1A1, KY, ARNT
